Relations of Homo sapiens ALG1 in HumanCyc, through Pathway Commons
Pathway Commons derived these pairs by rule from the database's reactions. Any PMIDs belong to those reactions, and may not test the pair.

ALG1 catalyses a step that follows the step catalysed by ALG13 [PMID 10704531, 14709599, 14973778, 14973782, 16100110, 20679665]; GMPPA [PMID 5946626, 10704531, 11082198, 14709599, 14973778, 14973782 and 1 more]; GMPPB [PMID 5946626, 10704531, 11082198, 14709599, 14973778, 14973782 and 1 more].
ALG1 catalyses a step that precedes the step catalysed by ALG2 [PMID 10704531, 12684507, 14709599, 14973778, 14973782].
ALG1 controls consumption of GDP-alpha-D-mannose(2-) [PMID 10704531, 14709599, 14973778, 14973782, 20679665]; N,N'-diacetylchitobiosyldiphosphodolichol.
ALG1 controls production of beta-D-mannosyldiacetylchitobiosyldiphosphodolichol [PMID 10704531, 14709599, 14973778, 14973782].